glutamate-5-semialdehyde dehydrogenase
Rhea reaction RHEA:19541 (part 3 of 3)

- Pseudomonas aeruginosa (strain LESB58): proA, Gamma-glutamyl phosphate reductase (B7V8A7; by sequence model)
- Pseudomonas aeruginosa (strain UCBPP-PA14): proA, Gamma-glutamyl phosphate reductase (Q02SH4; by sequence model)
- Pseudomonas entomophila (strain DSM 28517 / CCUG 61470 / CECT 7985 / L48): proA, Gamma-glutamyl phosphate reductase (Q1I4F0; by sequence model)
- Pseudomonas fluorescens (strain ATCC BAA-477 / NRRL B-23932 / Pf-5): proA, Gamma-glutamyl phosphate reductase (Q4K5F9; by sequence model)
- Pseudomonas fluorescens (strain Pf0-1): proA, Gamma-glutamyl phosphate reductase (Q3K693; by sequence model)
- Pseudomonas fluorescens (strain SBW25): proA, Gamma-glutamyl phosphate reductase (C3K2M9; by sequence model)
- Pseudomonas paraeruginosa (strain DSM 24068 / PA7) (Pseudomonas aeruginosa (strain PA7)): proA, Gamma-glutamyl phosphate reductase (A6V0A3; by sequence model)
- Pseudomonas putida (strain ATCC 47054 / DSM 6125 / CFBP 8728 / NCIMB 11950 / KT2440): proA, Gamma-glutamyl phosphate reductase (Q88DL4; by sequence model)
- Pseudomonas putida (strain ATCC 700007 / DSM 6899 / JCM 31910 / BCRC 17059 / LMG 24140 / F1): proA, Gamma-glutamyl phosphate reductase (A5W9J6; by sequence model)
- Pseudomonas putida (strain GB-1): proA, Gamma-glutamyl phosphate reductase (B0KJY5; by sequence model)
- Pseudomonas putida (strain W619): proA, Gamma-glutamyl phosphate reductase (B1J133; by sequence model)
- Pseudomonas savastanoi pv. phaseolicola (strain 1448A / Race 6) (Pseudomonas syringae pv. phaseolicola (strain 1448A / Race 6)): proA, Gamma-glutamyl phosphate reductase (Q48DL4; by sequence model)
- Pseudomonas syringae pv. syringae (strain B728a): proA, Gamma-glutamyl phosphate reductase (Q4ZN73; by sequence model)
- Pseudomonas syringae pv. tomato (strain ATCC BAA-871 / DC3000): proA, Gamma-glutamyl phosphate reductase (Q87VV6; by sequence model)
- Psychrobacter arcticus (strain DSM 17307 / VKM B-2377 / 273-4): proA, Gamma-glutamyl phosphate reductase (Q4FUZ5; by sequence model)
- Psychrobacter cryohalolentis (strain ATCC BAA-1226 / DSM 17306 / VKM B-2378 / K5): proA, Gamma-glutamyl phosphate reductase (Q1QDZ7; by sequence model)
- Psychrobacter sp. (strain PRwf-1): proA, Gamma-glutamyl phosphate reductase (A5WH78; by sequence model)
- Psychromonas ingrahamii (strain DSM 17664 / CCUG 51855 / 37): proA, Gamma-glutamyl phosphate reductase (A1SYT9; by sequence model)
- Ralstonia nicotianae (strain ATCC BAA-1114 / GMI1000) (Ralstonia solanacearum): proA, Gamma-glutamyl phosphate reductase (Q8XVT6; by sequence model)
- Ralstonia pickettii (strain 12J): proA, Gamma-glutamyl phosphate reductase (B2UC98; by sequence model)
- Rhizobium etli (strain ATCC 51251 / DSM 11541 / JCM 21823 / NBRC 15573 / CFN 42): proA, Gamma-glutamyl phosphate reductase (Q2K2X4; by sequence model)
- Rhizobium etli (strain CIAT 652): proA, Gamma-glutamyl phosphate reductase (B3PRZ5; by sequence model)
- Rhizobium johnstonii (strain DSM 114642 / LMG 32736 / 3841) (Rhizobium leguminosarum bv. viciae): proA, Gamma-glutamyl phosphate reductase (Q1MA74; by sequence model)
- Rhizobium leguminosarum bv. trifolii (strain WSM2304): proA, Gamma-glutamyl phosphate reductase (B5ZUE5; by sequence model)
- Rhizobium meliloti (strain 1021) (Ensifer meliloti) (Sinorhizobium meliloti): proA, Gamma-glutamyl phosphate reductase (Q92LB2; by sequence model)
- Rhizobium rhizogenes (strain K84 / ATCC BAA-868) (Agrobacterium radiobacter): proA, Gamma-glutamyl phosphate reductase (B9JER3; by sequence model)
- Rhizorhabdus wittichii (strain DSM 6014 / CCUG 31198 / JCM 15750 / NBRC 105917 / EY 4224 / RW1) (Sphingomonas wittichii): proA, Gamma-glutamyl phosphate reductase (A5V8T0; by sequence model)
- Rhodococcus jostii (strain RHA1): proA, Gamma-glutamyl phosphate reductase (Q0SH62; by sequence model)
- Rhodopirellula baltica (strain DSM 10527 / NCIMB 13988 / SH1): proA, Gamma-glutamyl phosphate reductase (Q7UNV2; by sequence model)
- Rhodopseudomonas palustris (strain ATCC BAA-98 / CGA009): proA, Gamma-glutamyl phosphate reductase (Q6NDE4; by sequence model)
- Rhodopseudomonas palustris (strain BisA53): proA, Gamma-glutamyl phosphate reductase (Q07V09; by sequence model)
- Rhodopseudomonas palustris (strain BisB18): proA, Gamma-glutamyl phosphate reductase (Q21D00; by sequence model)
- Rhodopseudomonas palustris (strain BisB5): proA, Gamma-glutamyl phosphate reductase (Q13DN0; by sequence model)
- Rhodopseudomonas palustris (strain HaA2): proA, Gamma-glutamyl phosphate reductase (Q2J3J6; by sequence model)
- Rhodopseudomonas palustris (strain TIE-1): proA, Gamma-glutamyl phosphate reductase (B3Q733; by sequence model)
- Rhodospirillum rubrum (strain ATCC 11170 / ATH 1.1.1 / DSM 467 / LMG 4362 / NCIMB 8255 / S1): proA, Gamma-glutamyl phosphate reductase (Q2RV06; by sequence model)
- Roseiflexus castenholzii (strain DSM 13941 / HLO8): proA, Gamma-glutamyl phosphate reductase (A7NSB7; by sequence model)
- Roseiflexus sp. (strain RS-1): proA, Gamma-glutamyl phosphate reductase (A5URC6; by sequence model)
- Roseobacter denitrificans (strain ATCC 33942 / OCh 114) (Erythrobacter sp. (strain OCh 114)) (Roseobacter denitrificans): proA, Gamma-glutamyl phosphate reductase (Q165Y8; by sequence model)
- Ruegeria pomeroyi (strain ATCC 700808 / DSM 15171 / DSS-3) (Silicibacter pomeroyi): proA, Gamma-glutamyl phosphate reductase (Q5LRY6; by sequence model)
- Ruegeria sp. (strain TM1040) (Silicibacter sp.): proA, Gamma-glutamyl phosphate reductase (Q1GHC8; by sequence model)
- Ruminiclostridium cellulolyticum (strain ATCC 35319 / DSM 5812 / JCM 6584 / H10) (Clostridium cellulolyticum): proA, Gamma-glutamyl phosphate reductase (B8I6T0; by sequence model)
- Ruthia magnifica subsp. Calyptogena magnifica: proA, Gamma-glutamyl phosphate reductase (A1AVH0; by sequence model)
- Saccharomyces cerevisiae (strain ATCC 204508 / S288c) (Baker's yeast): PRO2, Gamma-glutamyl phosphate reductase (P54885)
- Saccharophagus degradans (strain 2-40 / ATCC 43961 / DSM 17024): proA, Gamma-glutamyl phosphate reductase (Q21FC9; by sequence model)
- Saccharopolyspora erythraea (strain ATCC 11635 / DSM 40517 / JCM 4748 / NBRC 13426 / NCIMB 8594 / NRRL 2338): proA, Gamma-glutamyl phosphate reductase (A4F9M1; by sequence model)
- Salinibacter ruber (strain DSM 13855 / M31): proA, Gamma-glutamyl phosphate reductase (Q2S354; by sequence model)
- Salinispora arenicola (strain CNS-205): proA, Gamma-glutamyl phosphate reductase (A8M064; by sequence model)
- Salinispora tropica (strain ATCC BAA-916 / DSM 44818 / JCM 13857 / NBRC 105044 / CNB-440): proA, Gamma-glutamyl phosphate reductase (A4X1X0; by sequence model)
- Salmonella agona (strain SL483): proA, Gamma-glutamyl phosphate reductase (B5EWK6; by sequence model)
- Salmonella arizonae (strain ATCC BAA-731 / CDC346-86 / RSK2980): proA, Gamma-glutamyl phosphate reductase (A9MNR4; by sequence model)
- Salmonella choleraesuis (strain SC-B67): proA, Gamma-glutamyl phosphate reductase (Q57ST2; by sequence model)
- Salmonella dublin (strain CT_02021853): proA, Gamma-glutamyl phosphate reductase (B5FJX5; by sequence model)
- Salmonella enteritidis PT4 (strain P125109): proA, Gamma-glutamyl phosphate reductase (B5R4S6; by sequence model)
- Salmonella gallinarum (strain 287/91 / NCTC 13346): proA, Gamma-glutamyl phosphate reductase (B5R5R9; by sequence model)
- Salmonella heidelberg (strain SL476): proA, Gamma-glutamyl phosphate reductase (B4T7Q6; by sequence model)
- Salmonella newport (strain SL254): proA, Gamma-glutamyl phosphate reductase (B4SVW6; by sequence model)
- Salmonella paratyphi A (strain AKU_12601): proA, Gamma-glutamyl phosphate reductase (B5BDP7; by sequence model)
- Salmonella paratyphi A (strain ATCC 9150 / SARB42): proA, Gamma-glutamyl phosphate reductase (Q5PF69; by sequence model)
- Salmonella paratyphi B (strain ATCC BAA-1250 / SPB7): proA, Gamma-glutamyl phosphate reductase (A9MY02; by sequence model)
- Salmonella paratyphi C (strain RKS4594): proA, Gamma-glutamyl phosphate reductase (C0Q6U2; by sequence model)
- Salmonella schwarzengrund (strain CVM19633): proA, Gamma-glutamyl phosphate reductase (B4TZ91; by sequence model)
- Salmonella typhi: proA, Gamma-glutamyl phosphate reductase (Q8Z932; by sequence model)
- Salmonella typhimurium (strain LT2 / SGSC1412 / ATCC 700720): proA, Gamma-glutamyl phosphate reductase (P40861; by sequence model)
- Schizosaccharomyces pombe (strain 972 / ATCC 24843) (Fission yeast): pro1, Probable gamma-glutamyl phosphate reductase (Q9UT44)
- Serratia marcescens: proA, Gamma-glutamyl phosphate reductase (P17857; by sequence model)
- Serratia proteamaculans (strain 568): proA, Gamma-glutamyl phosphate reductase (A8GAD4; by sequence model)
- Shewanella amazonensis (strain ATCC BAA-1098 / SB2B): proA, Gamma-glutamyl phosphate reductase (A1S8L1; by sequence model)
- Shewanella denitrificans (strain OS217 / ATCC BAA-1090 / DSM 15013): proA, Gamma-glutamyl phosphate reductase (Q12SX8; by sequence model)
- Shewanella halifaxensis (strain HAW-EB4): proA, Gamma-glutamyl phosphate reductase (B0TQC4; by sequence model)
- Shewanella oneidensis (strain ATCC 700550 / JCM 31522 / CIP 106686 / LMG 19005 / NCIMB 14063 / MR-1): proA, Gamma-glutamyl phosphate reductase (Q8EHU1; by sequence model)
- Shewanella pealeana (strain ATCC 700345 / ANG-SQ1): proA, Gamma-glutamyl phosphate reductase (A8H764; by sequence model)
- Shewanella piezotolerans (strain WP3 / JCM 13877): proA, Gamma-glutamyl phosphate reductase (B8CKF0; by sequence model)
- Shewanella sediminis (strain HAW-EB3): proA, Gamma-glutamyl phosphate reductase (A8FYU6; by sequence model)
- Shewanella woodyi (strain ATCC 51908 / MS32): proA, Gamma-glutamyl phosphate reductase (B1KD27; by sequence model)
- Shigella boydii serotype 18 (strain CDC 3083-94 / BS512): proA, Gamma-glutamyl phosphate reductase (B2U3T4; by sequence model)
- Shigella boydii serotype 4 (strain Sb227): proA, Gamma-glutamyl phosphate reductase (Q325P3; by sequence model)
- Shigella dysenteriae serotype 1 (strain Sd197): proA, Gamma-glutamyl phosphate reductase (Q32J27; by sequence model)
- Shigella flexneri: proA, Gamma-glutamyl phosphate reductase (Q83SH9; by sequence model)
- Shigella flexneri serotype 5b (strain 8401): proA, Gamma-glutamyl phosphate reductase (Q0T7R6; by sequence model)
- Shigella sonnei (strain Ss046): proA, Gamma-glutamyl phosphate reductase (Q3Z594; by sequence model)
- Shouchella clausii (strain KSM-K16) (Alkalihalobacillus clausii): proA, Gamma-glutamyl phosphate reductase (Q5WH54; by sequence model)
- Sinorhizobium medicae (strain WSM419) (Ensifer medicae): proA, Gamma-glutamyl phosphate reductase (A6UDV8; by sequence model)
- Sodalis glossinidius (strain morsitans): proA, Gamma-glutamyl phosphate reductase (Q2NVE9; by sequence model)
- Solanum lycopersicum (Tomato) (Lycopersicon esculentum): PRO2, Delta-1-pyrroline-5-carboxylate synthase (Q96480)
- Solidesulfovibrio magneticus (strain ATCC 700980 / DSM 13731 / RS-1) (Desulfovibrio magneticus): proA, Gamma-glutamyl phosphate reductase (C4XSQ4; by sequence model)
- Sorangium cellulosum (strain So ce56) (Polyangium cellulosum (strain So ce56)): proA, Gamma-glutamyl phosphate reductase (A9GVS8; by sequence model)
- Sphingopyxis alaskensis (strain DSM 13593 / LMG 18877 / RB2256) (Sphingomonas alaskensis): proA, Gamma-glutamyl phosphate reductase (Q1GVM0; by sequence model)
- Streptococcus agalactiae serotype III (strain NEM316): proA, Gamma-glutamyl phosphate reductase (Q8E783; by sequence model)
- Streptococcus agalactiae serotype Ia (strain ATCC 27591 / A909 / CDC SS700): proA, Gamma-glutamyl phosphate reductase (Q3K395; by sequence model)
- Streptococcus agalactiae serotype V (strain ATCC BAA-611 / 2603 V/R): proA, Gamma-glutamyl phosphate reductase (Q8E1R9; by sequence model)
- Streptococcus equi subsp. zooepidemicus (strain MGCS10565): proA, Gamma-glutamyl phosphate reductase (B4U4K6; by sequence model)
- Streptococcus gordonii (strain Challis / ATCC 35105 / BCRC 15272 / CH1 / DL1 / V288): proA, Gamma-glutamyl phosphate reductase (A8AX77; by sequence model)
- Streptococcus mutans serotype c (strain ATCC 700610 / UA159): proA, Gamma-glutamyl phosphate reductase (Q8DVM9; by sequence model)
- Streptococcus pneumoniae (strain 70585): proA, Gamma-glutamyl phosphate reductase (C1C6R4; by sequence model)
- Streptococcus pneumoniae (strain ATCC 700669 / Spain 23F-1): proA, Gamma-glutamyl phosphate reductase (B8ZP35; by sequence model)
- Streptococcus pneumoniae (strain ATCC BAA-255 / R6): proA, Gamma-glutamyl phosphate reductase (Q8DQ60; by sequence model)
- Streptococcus pneumoniae (strain CGSP14): proA, Gamma-glutamyl phosphate reductase (B2IP88; by sequence model)
- Streptococcus pneumoniae (strain Hungary19A-6): proA, Gamma-glutamyl phosphate reductase (B1IBA0; by sequence model)
- Streptococcus pneumoniae (strain JJA): proA, Gamma-glutamyl phosphate reductase (C1CDS9; by sequence model)
- Streptococcus pneumoniae (strain P1031): proA, Gamma-glutamyl phosphate reductase (C1CK18; by sequence model)
- Streptococcus pneumoniae (strain Taiwan19F-14): proA, Gamma-glutamyl phosphate reductase (C1CRW1; by sequence model)
- Streptococcus pneumoniae serotype 19F (strain G54): proA, Gamma-glutamyl phosphate reductase (B5E435; by sequence model)
- Streptococcus pneumoniae serotype 2 (strain D39 / NCTC 7466): proA, Gamma-glutamyl phosphate reductase (Q04KZ2; by sequence model)
- Streptococcus pneumoniae serotype 4 (strain ATCC BAA-334 / TIGR4): proA, Gamma-glutamyl phosphate reductase (Q97R94; by sequence model)
- Streptococcus pyogenes serotype M1: proA, Gamma-glutamyl phosphate reductase (Q99YJ8; by sequence model)
- Streptococcus pyogenes serotype M12 (strain MGAS2096): proA, Gamma-glutamyl phosphate reductase (Q1JAG3; by sequence model)
- Streptococcus pyogenes serotype M12 (strain MGAS9429): proA, Gamma-glutamyl phosphate reductase (Q1JKL4; by sequence model)
- Streptococcus pyogenes serotype M18 (strain MGAS8232): proA, Gamma-glutamyl phosphate reductase (Q8NZX9; by sequence model)
- Streptococcus pyogenes serotype M28 (strain MGAS6180): proA, Gamma-glutamyl phosphate reductase (Q48RY7; by sequence model)
- Streptococcus pyogenes serotype M3 (strain ATCC BAA-595 / MGAS315): proA, Gamma-glutamyl phosphate reductase (P0DD20; by sequence model)
- Streptococcus pyogenes serotype M3 (strain SSI-1): proA, Gamma-glutamyl phosphate reductase (P0DD21; by sequence model)
- Streptococcus pyogenes serotype M4 (strain MGAS10750): proA, Gamma-glutamyl phosphate reductase (Q1J5F6; by sequence model)
- Streptococcus pyogenes serotype M49 (strain NZ131): proA, Gamma-glutamyl phosphate reductase (B5XML5; by sequence model)
- Streptococcus pyogenes serotype M5 (strain Manfredo): proA, Gamma-glutamyl phosphate reductase (A2RD38; by sequence model)
- Streptococcus pyogenes serotype M6 (strain ATCC BAA-946 / MGAS10394): proA, Gamma-glutamyl phosphate reductase (Q5XAL0; by sequence model)
- Streptococcus sanguinis (strain SK36): proA, Gamma-glutamyl phosphate reductase (A3CMT1; by sequence model)
- Streptococcus suis (strain 05ZYH33): proA, Gamma-glutamyl phosphate reductase (A4VTT5; by sequence model)
- Streptococcus suis (strain 98HAH33): proA, Gamma-glutamyl phosphate reductase (A4W028; by sequence model)
- Streptococcus thermophilus: proA, Gamma-glutamyl phosphate reductase (P96489; by sequence model)
- Streptococcus thermophilus (strain ATCC BAA-250 / LMG 18311): proA, Gamma-glutamyl phosphate reductase (Q5M2U1; by sequence model)
- Streptococcus thermophilus (strain ATCC BAA-491 / LMD-9): proA, Gamma-glutamyl phosphate reductase (Q03J03; by sequence model)
- Streptococcus thermophilus (strain CNRZ 1066): proA, Gamma-glutamyl phosphate reductase (Q5LY84; by sequence model)
- Streptococcus uberis (strain ATCC BAA-854 / 0140J): proA, Gamma-glutamyl phosphate reductase (B9DV79; by sequence model)
- Streptomyces avermitilis (strain ATCC 31267 / DSM 46492 / JCM 5070 / NBRC 14893 / NCIMB 12804 / NRRL 8165 / MA-4680): proA, Gamma-glutamyl phosphate reductase (Q82C81; by sequence model)
- Streptomyces coelicolor (strain ATCC BAA-471 / A3(2) / M145): proA, Gamma-glutamyl phosphate reductase (Q9RDK1; by sequence model)
- Streptomyces griseus subsp. griseus (strain JCM 4626 / CBS 651.72 / NBRC 13350 / KCC S-0626 / ISP 5235): proA, Gamma-glutamyl phosphate reductase (B1VXE5; by sequence model)
- Stutzerimonas stutzeri (strain A1501) (Pseudomonas stutzeri): proA, Gamma-glutamyl phosphate reductase (A4VR07; by sequence model)
- Sulfurihydrogenibium sp. (strain YO3AOP1): proA, Gamma-glutamyl phosphate reductase (B2V9F3; by sequence model)
- Sulfurimonas denitrificans (strain ATCC 33889 / DSM 1251) (Thiomicrospira denitrificans (strain ATCC 33889 / DSM 1251)): proA, Gamma-glutamyl phosphate reductase (Q30SG0; by sequence model)
- Sulfurovum sp. (strain NBC37-1): proA, Gamma-glutamyl phosphate reductase (A6QB48; by sequence model)
- Symbiobacterium thermophilum (strain DSM 24528 / JCM 14929 / IAM 14863 / T): proA, Gamma-glutamyl phosphate reductase (Q67LC2; by sequence model)
- Synechococcus elongatus (strain ATCC 33912 / PCC 7942 / FACHB-805) (Anacystis nidulans R2): proA, Gamma-glutamyl phosphate reductase (Q31KX4; by sequence model)
- Synechococcus sp. (strain ATCC 27144 / PCC 6301 / SAUG 1402/1) (Anacystis nidulans): proA, Gamma-glutamyl phosphate reductase (Q5N0Z7; by sequence model)
- Synechococcus sp. (strain CC9311): proA, Gamma-glutamyl phosphate reductase (Q0I8Z0; by sequence model)
- Synechococcus sp. (strain CC9605): proA, Gamma-glutamyl phosphate reductase (Q3AKU8; by sequence model)
- Synechococcus sp. (strain CC9902): proA, Gamma-glutamyl phosphate reductase (Q3AYD4; by sequence model)
- Synechococcus sp. (strain JA-2-3B'a(2-13)) (Cyanobacteria bacterium Yellowstone B-Prime): proA, Gamma-glutamyl phosphate reductase (Q2JN71; by sequence model)
- Synechococcus sp. (strain JA-3-3Ab) (Cyanobacteria bacterium Yellowstone A-Prime): proA, Gamma-glutamyl phosphate reductase (Q2JQB4; by sequence model)
- Synechococcus sp. (strain RCC307): proA, Gamma-glutamyl phosphate reductase (A5GSH0; by sequence model)
- Synechococcus sp. (strain WH7803): proA, Gamma-glutamyl phosphate reductase (A5GJS5; by sequence model)
- Synechocystis sp. (strain ATCC 27184 / PCC 6803 / Kazusa): proA1, Gamma-glutamyl phosphate reductase 1 (P54902; by sequence model); proA2, Gamma-glutamyl phosphate reductase 2 (Q55167; by sequence model)
- Syntrophobacter fumaroxidans (strain DSM 10017 / MPOB): proA, Gamma-glutamyl phosphate reductase (A0LPG2; by sequence model)
- Syntrophomonas wolfei subsp. wolfei (strain DSM 2245B / Goettingen): proA, Gamma-glutamyl phosphate reductase (Q0AWJ6; by sequence model)
- Syntrophotalea carbinolica (strain DSM 2380 / NBRC 103641 / GraBd1) (Pelobacter carbinolicus): proA, Gamma-glutamyl phosphate reductase (Q3A1E0; by sequence model)
- Syntrophus aciditrophicus (strain SB): proA, Gamma-glutamyl phosphate reductase (Q2LU85; by sequence model)
- Teredinibacter turnerae (strain ATCC 39867 / T7901): proA, Gamma-glutamyl phosphate reductase (C5BNN0; by sequence model)
- Thermoanaerobacter pseudethanolicus (strain ATCC 33223 / 39E) (Clostridium thermohydrosulfuricum): proA, Gamma-glutamyl phosphate reductase (B0K9C5; by sequence model)
- Thermoanaerobacter sp. (strain X514): proA, Gamma-glutamyl phosphate reductase (B0K0T2; by sequence model)
- Thermobifida fusca (strain YX): proA, Gamma-glutamyl phosphate reductase (Q47MW1; by sequence model)
- Thermodesulfovibrio yellowstonii (strain ATCC 51303 / DSM 11347 / YP87): proA, Gamma-glutamyl phosphate reductase (B5YK66; by sequence model)
- Thermosynechococcus vestitus (strain NIES-2133 / IAM M-273 / BP-1): proA, Gamma-glutamyl phosphate reductase (Q8DKU1; by sequence model)
- Thermotoga maritima (strain ATCC 43589 / DSM 3109 / JCM 10099 / NBRC 100826 / MSB8): proA, Gamma-glutamyl phosphate reductase (Q9WYC9; by sequence model)
- Thermotoga petrophila (strain ATCC BAA-488 / DSM 13995 / JCM 10881 / RKU-1): proA, Gamma-glutamyl phosphate reductase (A5IKB6; by sequence model)
- Thermotoga sp. (strain RQ2): proA, Gamma-glutamyl phosphate reductase (B1L9J9; by sequence model)
- Thermus thermophilus (strain ATCC 27634 / DSM 579 / HB8): proA, Gamma-glutamyl phosphate reductase (Q5SH02; by sequence model)
- Thermus thermophilus (strain ATCC BAA-163 / DSM 7039 / HB27): proA, Gamma-glutamyl phosphate reductase (P54903; by sequence model)
- Thiobacillus denitrificans (strain ATCC 25259 / T1): proA, Gamma-glutamyl phosphate reductase (Q3SG61; by sequence model)
- Tolumonas auensis (strain DSM 9187 / NBRC 110442 / TA 4): proA, Gamma-glutamyl phosphate reductase (C4LBK4; by sequence model)
- Treponema pallidum (strain DSM 117211 / Nichols): proA, Gamma-glutamyl phosphate reductase (P74935; by sequence model)
- Treponema pallidum subsp. pallidum (strain SS14): proA, Gamma-glutamyl phosphate reductase (B2S2U7; by sequence model)
- Trichlorobacter lovleyi (strain ATCC BAA-1151 / DSM 17278 / SZ) (Geobacter lovleyi): proA, Gamma-glutamyl phosphate reductase (B3E3M7; by sequence model)
- Trichodesmium erythraeum (strain IMS101): proA, Gamma-glutamyl phosphate reductase (Q112S1; by sequence model)
- Trichormus variabilis (strain ATCC 29413 / PCC 7937) (Anabaena variabilis): proA, Gamma-glutamyl phosphate reductase (Q3MH53; by sequence model)
- Verminephrobacter eiseniae (strain EF01-2): proA, Gamma-glutamyl phosphate reductase (A1WGI4; by sequence model)
- Vesicomyosocius okutanii subsp. Calyptogena okutanii (strain HA): proA, Gamma-glutamyl phosphate reductase (A5CXP4; by sequence model)
- Vibrio atlanticus (strain LGP32) (Vibrio splendidus (strain Mel32)): proA, Gamma-glutamyl phosphate reductase (B7VJB0; by sequence model)
- Vibrio cholerae serotype O1 (strain ATCC 39315 / El Tor Inaba N16961): proA, Gamma-glutamyl phosphate reductase (Q9KPT9; by sequence model)
- Vibrio cholerae serotype O1 (strain ATCC 39541 / Classical Ogawa 395 / O395): proA, Gamma-glutamyl phosphate reductase (A5F602; by sequence model)
- Vibrio parahaemolyticus serotype O3:K6 (strain RIMD 2210633): proA, Gamma-glutamyl phosphate reductase (Q87RU9; by sequence model)
- Vibrio vulnificus (strain CMCP6): proA, Gamma-glutamyl phosphate reductase (Q8DF94; by sequence model)
- Vibrio vulnificus (strain YJ016): proA, Gamma-glutamyl phosphate reductase (Q7MN58; by sequence model)
- Vigna aconitifolia (Moth bean) (Phaseolus aconitifolius): Delta-1-pyrroline-5-carboxylate synthase (P32296)
- Wolinella succinogenes (strain ATCC 29543 / DSM 1740 / CCUG 13145 / JCM 31913 / LMG 7466 / NCTC 11488 / FDC 602W) (Vibrio succinogenes): proA, Gamma-glutamyl phosphate reductase (Q7M8Z4; by sequence model)
- Xanthomonas campestris pv. campestris (strain 8004): proA, Gamma-glutamyl phosphate reductase (Q4UVI0; by sequence model)
- Xanthomonas campestris pv. campestris (strain ATCC 33913 / DSM 3586 / NCPPB 528 / LMG 568 / P 25): proA, Gamma-glutamyl phosphate reductase (Q8P8K3; by sequence model)
- Xanthomonas campestris pv. campestris (strain B100): proA, Gamma-glutamyl phosphate reductase (B0RS59; by sequence model)
- Xanthomonas citri pv. citri (strain 306): proA, Gamma-glutamyl phosphate reductase (Q8PK35; by sequence model)
- Xanthomonas euvesicatoria pv. vesicatoria (strain 85-10) (Xanthomonas campestris pv. vesicatoria): proA, Gamma-glutamyl phosphate reductase (Q3BSJ1; by sequence model)
- Xanthomonas oryzae pv. oryzae (strain KACC10331 / KXO85): proA, Gamma-glutamyl phosphate reductase (Q5GZF2; by sequence model)
- Xanthomonas oryzae pv. oryzae (strain MAFF 311018): proA, Gamma-glutamyl phosphate reductase (Q2P2G1; by sequence model)
- Xanthomonas oryzae pv. oryzae (strain PXO99A): proA, Gamma-glutamyl phosphate reductase (B2SHW6; by sequence model)
- Xylella fastidiosa (strain 9a5c): proA, Gamma-glutamyl phosphate reductase (Q9PEM3; by sequence model)
- Xylella fastidiosa (strain M12): proA, Gamma-glutamyl phosphate reductase (B0U208; by sequence model)
- Xylella fastidiosa (strain M23): proA, Gamma-glutamyl phosphate reductase (B2I7L2; by sequence model)
- Xylella fastidiosa (strain Temecula1 / ATCC 700964): proA, Gamma-glutamyl phosphate reductase (Q87EK9; by sequence model)
- Yersinia enterocolitica serotype O:8 / biotype 1B (strain NCTC 13174 / 8081): proA, Gamma-glutamyl phosphate reductase (A1JNX6; by sequence model)
- Yersinia pestis: proA, Gamma-glutamyl phosphate reductase (Q8ZC09; by sequence model)
- Yersinia pestis (strain Pestoides F): proA, Gamma-glutamyl phosphate reductase (A4TPK0; by sequence model)
- Yersinia pestis bv. Antiqua (strain Angola): proA, Gamma-glutamyl phosphate reductase (A9R2X0; by sequence model)
- Yersinia pestis bv. Antiqua (strain Antiqua): proA, Gamma-glutamyl phosphate reductase (Q1C4E7; by sequence model)
- Yersinia pestis bv. Antiqua (strain Nepal516): proA, Gamma-glutamyl phosphate reductase (Q1CLC6; by sequence model)
- Yersinia pseudotuberculosis serotype I (strain IP32953): proA, Gamma-glutamyl phosphate reductase (Q66DY8; by sequence model)
- Yersinia pseudotuberculosis serotype IB (strain PB1/+): proA, Gamma-glutamyl phosphate reductase (B2K6Q4; by sequence model)
- Yersinia pseudotuberculosis serotype O:1b (strain IP 31758): proA, Gamma-glutamyl phosphate reductase (A7FLI1; by sequence model)
- Yersinia pseudotuberculosis serotype O:3 (strain YPIII): proA, Gamma-glutamyl phosphate reductase (B1JIH2; by sequence model)
- Zymomonas mobilis subsp. mobilis (strain ATCC 31821 / ZM4 / CP4): proA, Gamma-glutamyl phosphate reductase (Q5NLX5; by sequence model)

Literature: PMID:7034716, PMID:26297558, PMID:7035170, PMID:4399189
